CTP diphosphohydrolase (diphosphate-forming)
KEGG reaction R00515
Also called: CTP pyrophosphohydrolase

## Equation
CTP + H2O <=> CMP + Diphosphate

## Compounds
* H2O (C00001, H2O)
* Diphosphate (C00013, H4P2O7)
* CMP (C00055, C9H14N3O8P)
* CTP (C00063, C9H16N3O14P3)

## Substrate-product pairs
* CMP / CTP (RC00002)

## Pathways
* Pyrimidine metabolism (map00240)
* Metabolic pathways (map01100)
* Nucleotide metabolism (map01232)

## Enzymes
* (d)CTP diphosphatase (EC 3.6.1.65)
* 3.6.1.20 5'-acylphosphoadenosine hydrolase (EC 3.6.1.9)
* (EC 3.6.1.-)

## Orthologs
* ectonucleotide pyrophosphatase/phosphodiesterase family member 1/3 (ENPP1_3, CD203, K01513): human ENPP1, ENPP3; Arabidopsis AT4G29680
* nucleoside triphosphate diphosphatase (mazG, K04765): E. coli mazG
* nucleoside triphosphate pyrophosphatase (yhdE, K06287): budding yeast YOR111W; E. coli yhdE
* (d)CTP diphosphatase (nudG, K08320): E. coli nudG
* putative bifunctional nucleoside triphosphate pyrophosphatase / methyltransferase (ASMTL, K25435): human ASMTL

## Cross-references
* RHEA: 27765
